# 20-O-multi-glycoside ginsenosidase
EC 3.2.1.195
Class: Hydrolases > Glycosylases > Glycosidases, i.e. enzymes that hydrolyse O- and S-glycosyl compounds
Systematic name: protopanaxadiol-type ginsenoside 20-beta-D-glucohydrolase
Also called: ginsenosidase type II (erroneous)

Reaction:
* a protopanaxadiol-type ginsenoside with two glycosyl residues at position 20 + H2O = a protopanaxadiol-type ginsenoside with a single glucosyl residue at position 20 + a monosaccharide

Substrates:
* protopanaxadiol-type ginsenoside with two glycosyl residues at position 20; H2O

Products:
* protopanaxadiol-type ginsenoside with a single glucosyl residue at position 20; monosaccharide

Comment:
* The 20-O-multi-glycoside ginsenosidase catalyses the hydrolysis of the 20-O-alpha-(1->6)-glycosidic bond and the 20-O-beta-(1->6)-glycosidic bond of protopanaxadiol-type ginsenosides. The enzyme usually leaves a single glucosyl residue attached at position 20, although it can cleave the remaining glucosyl residue with a lower efficiency. Starting with a ginsenoside that is glycosylated at positions 3 and 20, such as ginsenosides Rb1, Rb2, Rb3 and Rc, the most common product is ginsenoside Rd, with a low amount of ginsenoside Rg3 also formed.

History:
* EC 3.2.1.195 created 2014

References:
* Yu H et al. A new ginsenosidase from Aspergillus strain hydrolyzing 20-O-multi-glycoside of PPD ginsenoside. Process Biochem 44:772-775 (2009)
